Curated chemical-gene interactions, Comparative Toxicogenomics Database
Organism: Pan troglodytes

Interactions in context:
- the compound inhibits the reaction [CYP3A4 protein results in increased oxidation of 7-benzyloxy-4-trifluoromethylcoumarin] (PMID 19299527)

Compound: Dexamethasone (MeSH D003907)
